Fatty acid beta-oxidation in Escherichia fergusonii (strain ATCC 35469 / DSM 13698 / CCUG 18766 / IAM 14443 / JCM 21226 / LMG 7866 / NBRC 102419 / NCTC 12128 / CDC 0568-73)

Class: Lipid metabolism

Member: 3-ketoacyl-CoA thiolase, gene fadA (EFER_3636), UniProt B7LTZ0, EC 2.3.1.16
  an acyl-CoA + acetyl-CoA = a 3-oxoacyl-CoA + CoA [RHEA:21564]
  Location: Cytoplasm
  Evidence for the pathway: by sequence model
Member: Fatty acid oxidation complex subunit alpha, gene fadB (EFER_3635), UniProt B7LTY9, EC 4.2.1.17, 5.1.2.3, 5.3.3.8, 1.1.1.35
  a (3S)-3-hydroxyacyl-CoA + NAD(+) = a 3-oxoacyl-CoA + NADH + H(+) [RHEA:22432]
  a (3S)-3-hydroxyacyl-CoA = a (2E)-enoyl-CoA + H2O [RHEA:16105]
  a 4-saturated-(3S)-3-hydroxyacyl-CoA = a (3E)-enoyl-CoA + H2O [RHEA:20724]
  (3S)-3-hydroxybutanoyl-CoA = (3R)-3-hydroxybutanoyl-CoA [RHEA:21760]
  a (3Z)-enoyl-CoA = a 4-saturated (2E)-enoyl-CoA [RHEA:45900]
  a (3E)-enoyl-CoA = a 4-saturated (2E)-enoyl-CoA [RHEA:45228]
  Evidence for the pathway: by sequence model
Member: 3-ketoacyl-CoA thiolase, gene fadI (EFER_0822), UniProt B7LLC9, EC 2.3.1.16
  an acyl-CoA + acetyl-CoA = a 3-oxoacyl-CoA + CoA [RHEA:21564]
  Location: Cytoplasm
  Function: Catalyzes the final step of fatty acid oxidation in which acetyl-CoA is released and the CoA ester of a fatty acid two carbons shorter is formed.
  Evidence for the pathway: by sequence model
Member: Fatty acid oxidation complex subunit alpha, gene fadJ (EFER_0823), UniProt B7LLD0, EC 4.2.1.17, 5.1.2.3, 1.1.1.35
  a (3S)-3-hydroxyacyl-CoA = a (2E)-enoyl-CoA + H2O [RHEA:16105]
  a 4-saturated-(3S)-3-hydroxyacyl-CoA = a (3E)-enoyl-CoA + H2O [RHEA:20724]
  a (3S)-3-hydroxyacyl-CoA + NAD(+) = a 3-oxoacyl-CoA + NADH + H(+) [RHEA:22432]
  (3S)-3-hydroxybutanoyl-CoA = (3R)-3-hydroxybutanoyl-CoA [RHEA:21760]
  Location: Cytoplasm
  Function: Catalyzes the formation of a hydroxyacyl-CoA by addition of water on enoyl-CoA. Also exhibits 3-hydroxyacyl-CoA epimerase and 3-hydroxyacyl-CoA dehydrogenase activities.
  Evidence for the pathway: by sequence model
